4930503L19Rik (MGI:MGI:1922045)
GO-CAM causal activity model. Organism: Mus musculus.

Annotated activities:
- 4930503L19Rik acts causally upstream of or within negative regulation of cell population proliferation [PMID 19622765]